# (2E,6E)-farnesyl-diphosphate diphosphate-lyase [cyclizing, (2Z,6E)-hedycaryol-forming]
KEGG reaction R11852

[Equation]
trans,trans-Farnesyl diphosphate + H2O <=> (2Z,6E)-Hedycaryol + Diphosphate

[Compounds]
  H2O (C00001, H2O)
  Diphosphate (C00013, H4P2O7)
  trans,trans-Farnesyl diphosphate (C00448, C15H28O7P2)
  (2Z,6E)-Hedycaryol (C21715)

[Enzymes]
  (2Z,6E)-hedycaryol synthase (EC 4.2.3.187)

[Cross-references]
  RHEA: 54063
